Reaction: UDPglucose + Quercetin 3-O-beta-D-glucosyl-(1->2)-beta-D-glucoside <-> UDP + 3-O-beta-D-glucosyl-(1->2)-beta-D-glucosyl-(1->2)-beta-D-glucoside (SABIO-RK)